Pathway figure: Models of EGF network and CNP/NPR2 signaling in the regulation of LH-induced ovulation
Paper: Multiple Pathways Mediate Luteinizing Hormone Regulation of cGMP Signaling in the Mouse Ovarian Follicle. Xueqing Liu, et al. Biol Reprod. 2014 Jul;91(1):9. PMC4434964, FIG. 9
Possible Homo sapiens genes, matched automatically to the figure's text: MICE, NPPC, EGF, CNP, EGFR, NPR2

Caption: Models of EGF network and CNP/NPR2 signaling in the regulation of LH-induced ovulation. In the wild-type mice, LH activates its receptor on GCs of POFs, leading to stimulation of cAMP-dependent signal cascades, which induces the expression of EGF-like factors and suppresses the CNP/NPR2 signaling. Activation of EGF network is involved at early time points (fast, 15–30 min), while CNP decrease may be involved at later time points (2–4 h). These two pathways act together or in parallel to induce meiotic resumption. In the presence of AG1478, CNP availability is primarily responsible for the reduction in cGMP. In the EgfrΔ/flCyp19-Cre mice, either the residual EGFR signaling or another pathway is responsible for the early decrease in cGMP.
